HEM3 (SGD:S000002364)
GO-CAM causal activity model. Organism: Saccharomyces cerevisiae S288C.

Annotated activities:
- HEM3 has hydroxymethylbilane synthase activity [mutant phenotype: PMID 1508149]
- HEM3 acts in heme biosynthetic process [mutant phenotype: PMID 14559249]
Other statements:
- HEM3 (located in cytoplasm) [high throughput direct assay: PMID 14562095]
- HEM3 (located in nucleus) [high throughput direct assay: PMID 14562095]